Organism: Escherichia coli K-12 MG1655
Source: RegulonDB 14.5
Location: 280114-281983, reverse strand
Promoter sequences: the transcription start is the capital letter

Genes in order:
1. yagA (b0267): CP4-6 prophage; integrase core domain-containing protein YagA
2. yagB (b0266): CP4-6 prophage; orphan antitoxin YagB
3. insX (b4505)

Transcription units:
- yagA, yagB, insX; repressed by XynR-D-xylonate. Weak evidence.

Operon: yagAB-insX
